# Replacement of deficient GBA
KEGG network element N10017, Homo sapiens
Type: Drug target

Definition
(Imiglucerase,Velaglucerase,Taliglucerase) -> GBA*

Steps
1) (Imiglucerase,Velaglucerase,Taliglucerase) ((Imiglucerase (USAN/INN), Velaglucerase alfa (USAN), Taliglucerase alfa (USAN/INN))) activates GBA* (GBA1*).

Variants
2629v1  GBA deficiency

Perturbants
D03020  Imiglucerase
D09029  Velaglucerase alfa
D09675  Taliglucerase alfa

Genes
GBA; glucosylceramidase beta (GeneID 2629)
